# PMF1
Organism: Homo sapiens

Complexes listed under this subunit:
MIND complex: BGLAP, PMF1, MIS12 [Compleat; PMID 14633972]
PMF1, SPC24, KNL1, NSL1, MIS12, DSN1, SPC25 [PDB; PDB:8q5h]
ZWINT, PMF1, SPC24, KNL1, NSL1, MIS12, DSN1, SPC25 [PDB; PDB:8ppr]
CENPC x2, PMF1 x2, NSL1 x2, MIS12 x2, DSN1 x2 [PDB; PDB:5lsj, PDB:5lsk]
KMN network: NDC80, ZWINT, PMF1, SPC24, KNL1, NSL1, NUF2, MIS12, DSN1, SPC25 [SIGNOR, hu.MAP, hu.MAP2]
MIS12 complex: PMF1, NSL1, MIS12, DSN1 [Compleat, ComplexPortal, SIGNOR; PMID 16585270, 14755292, 23418356, 21633384]